Pyruvate kinase (UniProt Q16716, HMDBP08962)

Organism: Homo sapiens
General function: Involved in magnesium ion binding
Specific function: ATP + pyruvate = ADP + phosphoenolpyruvate
Domains: PK (PF00224), PK_C (PF02887)

Associated metabolites
Potassium

Gene Ontology
Function: cation binding; pyruvate kinase activity; potassium ion binding; alkali metal ion binding; magnesium ion binding; ion binding; metal ion binding; binding; catalytic activity; transferase activity; transferase activity, transferring phosphorus-containing groups; kinase activity
Process: hexose metabolic process; glucose metabolic process; glucose catabolic process; glycolysis; monosaccharide metabolic process; alcohol metabolic process; metabolic process; small molecule metabolic process

References
PMID 9522120